MNXR102803: Phosphatidylinositol 4-phosphate phospholipase C (C18:2,C16:0)

Reaction: 1D-myo-inositol 1,4-bisphosphate (MNXM1103941) + Diacylglycerol (homo sapiens, C18:2, C16:0) (MNXM146268) = 1-Phosphatidyl-1D-myo-inositol 4-phosphate (homo sapiens, C18:2, C16:0) (MNXM146481) + H2O (WATER)
Not balanced or not checked.
Compounds:
- 1D-myo-inositol 1,4-bisphosphate (MNXM1103941; chebi:58282), C6H10O12P2, charge -4, SMILES O=P([O-])([O-])O[C@H]1[C@H](O)[C@@H](O)[C@H](OP(=O)([O-])[O-])[C@@H](O)[C@H]1O
- Diacylglycerol (homo sapiens, C18:2, C16:0) (MNXM146268; biggM:dag_hs_18_2_16_0)
- 1-Phosphatidyl-1D-myo-inositol 4-phosphate (homo sapiens, C18:2, C16:0) (MNXM146481; biggM:pail4p_hs_18_2_16_0)
- H2O (WATER; mnx:WATER), H2O, charge 0, SMILES [H]O[H]

The same reaction in each source database:
- BiGG PI4PLC_18_2_16_0 (Phosphatidylinositol 4-phosphate phospholipase C (C18:2,C16:0)): H+ + 1D-myo-Inositol 1,4-bisphosphate + Diacylglycerol (homo sapiens, C18:2, C16:0) = H2O H2O + 1-Phosphatidyl-1D-myo-inositol 4-phosphate (homo sapiens, C18:2, C16:0)
